Organism: Homo sapiens
Source: CollecTRI2
Regulator class: DNA-binding transcription factor
Content: signed links from curated resources and from text mining of abstracts (ExTRI2); counts in brackets are statements of an increase or a decrease

Activated targets (11):
- AR (androgen receptor): ExTRI2 (2 up, 0 down); PMID 30027545
- CEBPA (CCAAT enhancer binding protein alpha): ExTRI2, GEREDB (4 up, 1 down); PMID 19913508, 17962384
- COL2A1 (collagen type II alpha 1 chain): ExTRI2; PMID 35416346
- GATA3 (GATA binding protein 3): SIGNOR (2 up, 0 down); PMID 29326336
- IFNG (interferon gamma): ExTRI2; PMID 30061358
- MYB (MYB proto-oncogene, transcription factor): SIGNOR (2 up, 0 down); PMID 29326336
- MYC (MYC proto-oncogene, bHLH transcription factor): ExTRI2, SIGNOR (4 up, 0 down); PMID 29326336, 31076442
- PPARG (peroxisome proliferator activated receptor gamma): ExTRI2, GEREDB (5 up, 0 down); PMID 19913508, 17962384
- RUNX1 (RUNX family transcription factor 1): SIGNOR (2 up, 0 down); PMID 29326336
- SORBS2 (sorbin and SH3 domain containing 2): ExTRI2 (2 up, 0 down); PMID 37948999
- TAL1 (TAL bHLH transcription factor 1, erythroid differentiation factor): ExTRI2, SIGNOR (3 up, 0 down); PMID 29326336

Repressed targets (9):
- PTGS1 (prostaglandin-endoperoxide synthase 1): ExTRI2 (0 up, 2 down); PMID 29196500
- TBC1D1 (TBC1 domain family member 1): ExTRI2 (1 up, 3 down); PMID 33023658, 35115057
- FTO (FTO alpha-ketoglutarate dependent dioxygenase): ExTRI2; PMID 37416800
- DDIT3 (DNA damage inducible transcript 3): ExTRI2 (0 up, 2 down); PMID 17962384
- LEP (leptin): ExTRI2, GEREDB (0 up, 3 down); PMID 18070594
- PTGIS (prostaglandin I2 synthase): ExTRI2; PMID 29196500
- IRX5 (iroquois homeobox 5): ExTRI2 (0 up, 2 down); PMID 26287746
- IRX3 (iroquois homeobox 3): ExTRI2 (0 up, 2 down); PMID 26287746
- PRKAA2 (protein kinase AMP-activated catalytic subunit alpha 2): ExTRI2 (0 up, 3 down); PMID 26781795

Targets with no sign in the literature, given a positive sign by the database's default rules (6):
- CCR2 (C-C motif chemokine receptor 2): ExTRI2; PMID 35227297
- TNF (tumor necrosis factor): ExTRI2; PMID 35227297
- CCL2 (C-C motif chemokine ligand 2): ExTRI2; PMID 35227297
- CDKN1A (cyclin dependent kinase inhibitor 1A): ExTRI2; PMID 31573954
- MLLT3 (MLLT3 super elongation complex subunit): ExTRI2; PMID 28781666
- SOX9 (SRY-box transcription factor 9): ExTRI2; PMID 24276541

Regulator: ARID5B (AT-rich interaction domain 5B)
